6-(methylamino)pyrido(3,4-d)pyrimidine
organism not stated, Comparative Toxicogenomics Database, MeSH C107875

6-(methylamino)pyrido(3,4-d)pyrimidine results in decreased activity of protein:
- EGFR (PMID 15952178)
